# enoyl reductase
KEGG ortholog K14628
Symbol: actVI2

## Reactions catalysed
(S)-DNPA <=> 6-Deoxydihydrokalafungin (R06695)

## Pathways
Biosynthesis of type II polyketide products (map01057)
Metabolic pathways (map01100)
Biosynthesis of secondary metabolites (map01110)

## Modules
Dihydrokalafungin biosynthesis, octaketide => dihydrokalafungin (M00779)

## Functional classification
KEGG Orthology (KO) > Brite Hierarchies > Protein families: metabolism > Polyketide biosynthesis proteins
Polyketide biosynthesis proteins > Polyketide tailoring proteins > Others

## References
Fernandez-Moreno MA et al. DNA sequence and functions of the actVI region of the actinorhodin biosynthetic gene cluster of Streptomyces coelicolor A3(2). J Biol Chem 269:24854-63 (1994) PMID:7929165
Okamoto S et al. Biosynthesis of actinorhodin and related antibiotics: discovery of alternative routes for quinone formation encoded in the act gene cluster. Chem Biol 16:226-36 (2009) doi:10.1016/j.chembiol.2009.01.015
